Candidate Homo sapiens genes, from OCR of the figure and alias matching: WDTC1

Caption: Model for 1,2-propanediol degradation by S. enterica. Coenzyme B12 (AdoCbl), coenzyme B12-dependent diol dehydratase (PduCDE), propionaldehyde dehydrogenase (PduP), phosphotransacylase (PduL), propionate kinase (PduW), and 1-propanol dehydrogenase (PduQ) are depicted. The first two steps of 1,2-PD degradation (conversion of 1,2-PD to propionyl-CoA) are proposed to occur within a polyhedral body-microcompartment. The dashed line indicates the shell of the polyhedral body, which is composed of up to seven different polypeptides. ATP is generated during the conversion of propionyl-PO42− to propionate. Given a suitable terminal electron acceptor such as O2, propionyl-CoA is degraded via the methylcitrate pathway, where biosynthetic precursors and additional energy are produced. Two additional enzymes associated with the polyhedral bodies (but not shown in the figure) are a putative diol dehydratase reactivase (PduGH) and an ATP:cob(I)alamin adenosyltransferase (PduO) involved in B12 recycling.
Paper: PduL Is an Evolutionarily Distinct Phosphotransacylase Involved in B12-Dependent 1,2-Propanediol Degradation by Salmonella enterica Serovar Typhimurium LT2 . Yu Liu, et al. J Bacteriol. 2007 Mar;189(5):1589-1596. PMC1855771, F1
Pathway figure: Model for 1,2-propanediol degradation by S
